Organism: Salmonella enterica subsp. enterica serovar Typhimurium str. 14028S
Source: CollecTF

Activated targets (9):
Operon STM14_0178 to STM14_0177
  - STM14_0178: site GCGAATAATTACCGCCATC at NC_016856.1:173951-173969, ChIP-PCR, ChIP-Seq, Motif-discovery, Multiple sequence alignment (MSA), RNA-Seq, PMID 24272778
  - STM14_0177
Operon STM14_3641 to STM14_3640
  - STM14_3641: site CGTAGCCATTTAATCCATA at NC_016856.1:3197112-3197130, ChIP-PCR, ChIP-Seq, Motif-discovery, Multiple sequence alignment (MSA), RNA-Seq, PMID 24272778
  - STM14_3640
- STM14_0466: site CATAGCATAATAATGAATA at NC_016856.1:446879-446897, ChIP-PCR, ChIP-Seq, Motif-discovery, Multiple sequence alignment (MSA), RNA-Seq, PMID 24272778
Operon STM14_0122 to STM14_0123
  - STM14_0122: site ATTAGCATTTTTGTCCATA at NC_016856.1:122094-122112, ChIP-PCR, ChIP-Seq, Motif-discovery, Multiple sequence alignment (MSA), RNA-Seq, PMID 24272778; site TATGGCTGGAATGTCCACA at NC_016856.1:122147-122165, ChIP-PCR, ChIP-Seq, Motif-discovery, Multiple sequence alignment (MSA), RNA-Seq, PMID 24272778
  - STM14_0121
  - STM14_0120
  - STM14_0123

Regulon: AraC regulon
Regulator gene: A0A0F6AWN9
